Triiodothyronine signalling
Organism: Mus musculus
Source: CellChatDB v2

Ligand -> receptor pairs (+ joins subunits):
- T3 (made or released through Dio3+Tg) -> Thra (non-protein signaling)
- T3 (made or released through Dio3+Tg) -> Thrb (non-protein signaling)

Ligand-side genes: Dio3 (Thyroxine 5-deiodinase); Tg (Thyroglobulin)
Receptor genes: Thra (Thyroid hormone receptor alpha); Thrb (Thyroid hormone receptor beta)